MNXR121787: RXN-5165.c

Reaction: H(+) + (2R,5R)-isomenthone + NADPH = NADP(+) + (+)-isomenthol
Mass and charge balanced.
Compounds:
- H(+) (MNXM1; mnx:PROTON), H, charge 1, SMILES [H+]
- (2R,5R)-isomenthone (MNXM733362; chebi:36492), C10H18O, charge 0, SMILES CC(C)[C@H]1CC[C@@H](C)CC1=O
- NADPH (MNXM738702; chebi:57783), C21H26N7O17P3, charge -4, SMILES NC(=O)C1=CN([C@@H]2O[C@H](COP(=O)([O-])OP(=O)([O-])OC[C@H]3O[C@@H](N4C=NC5=C4N=CN=C5N)[C@H](OP(=O)([O-])[O-])[C@@H]3O)[C@@H](O)[C@H]2O)C=CC1
- NADP(+) (MNXM5; chebi:58349), C21H25N7O17P3, charge -3, SMILES NC(=O)C1=CC=C[N+]([C@@H]2O[C@H](COP(=O)([O-])OP(=O)([O-])OC[C@H]3O[C@@H](N4C=NC5=C4N=CN=C5N)[C@H](OP(=O)([O-])[O-])[C@@H]3O)[C@@H](O)[C@H]2O)=C1
- (+)-isomenthol (MNXM9354; metacycM:CPD-4944), C10H20O, charge 0, SMILES CC(C)[C@H]1CC[C@@H](C)C[C@@H]1O

The same reaction in each source database:
- MetaCyc RXN-5165: H+ + (+)-isomenthone + NADPH => (+)-isomenthol + NADP+
- ModelSEED rxn24057 (RXN-5165.c): NADPH + H+ + (+)-Isomenthone = NADP + (+)-isomenthol
